Pathway: 1,4-dihydroxy-2-naphthoate biosynthesis
Organism: Staphylococcus aureus (strain bovine RF122 / ET3-1)

Class: Quinol/quinone metabolism

Sub-pathway: 1,4-dihydroxy-2-naphthoate from chorismate
Step 2 of 7: 2-succinyl-5-enolpyruvyl-6-hydroxy-3-cyclohexene-1-carboxylate synthase, gene menD (SAB0910), UniProt Q2YX30, EC 2.2.1.9
  isochorismate + 2-oxoglutarate + H(+) = 5-enolpyruvoyl-6-hydroxy-2-succinyl-cyclohex-3-ene-1-carboxylate + CO2 [RHEA:25593]
  Cofactors: Mg(2+), Mn(2+), thiamine diphosphate
  Function: Catalyzes the thiamine diphosphate-dependent decarboxylation of 2-oxoglutarate and the subsequent addition of the resulting succinic semialdehyde-thiamine pyrophosphate anion to isochorismate to yield 2-succinyl-5-enolpyruvyl-6-hydroxy-3-cyclohexene-1-carboxylate (SEPHCHC).
  Evidence for the pathway: by sequence model
Step 5 of 7: 2-succinylbenzoate--CoA ligase, gene menE (SAB1651c), UniProt Q2YTP0, EC 6.2.1.26
  2-succinylbenzoate + ATP + CoA = 2-succinylbenzoyl-CoA + AMP + diphosphate [RHEA:17009]
  Function: Converts 2-succinylbenzoate (OSB) to 2-succinylbenzoyl-CoA (OSB-CoA).
  Evidence for the pathway: by sequence model
